Pathway: tRNA-queuosine biosynthesis
Organism: Azobacteroides pseudotrichonymphae genomovar. CFP2

Class: tRNA modification

Member: S-adenosylmethionine:tRNA ribosyltransferase-isomerase, gene queA (CFPG_428), UniProt B6YR69, EC 2.4.99.17
  7-aminomethyl-7-carbaguanosine(34) in tRNA + S-adenosyl-L-methionine = epoxyqueuosine(34) in tRNA + adenine + L-methionine + 2 H(+) [RHEA:32155]
  Location: Cytoplasm
  Evidence for the pathway: by sequence model
